6-phospho-beta-galactosidase (EC 3.2.1.85): catalytic mechanism

This protein is involved in the first step of the subpathway that synthesises D-galactose 6-phosphate and beta-D-glucose from lactose 6-phosphate. It belongs to the glycosyl hydrolase 1 family.
Reference protein: 6-phospho-beta-galactosidase, lacG (P11546) of Lactococcus lactis subsp. lactis (Streptococcus lactis)
Reaction: 6-phospho-beta-D-galactoside(2-) (CHEBI:58534) + water (CHEBI:15377) => alcohol (CHEBI:30879) + D-galactopyranose 6-phosphate(2-) (CHEBI:91004)

Catalytic residues:
- Glu160 (Glu160 in PDB 1pbg chain A, CATH 3.20.20.80): proton shuttle (general acid/base)
- Glu375 (Glu375 in PDB 1pbg chain A, CATH 3.20.20.80): covalent catalysis

Mechanism proposal 1 (rating 3 of 3): This enzyme functions via a retaining mechanism in which one of the catalytic glutamate residues acts as a nucleophile and the other as a general acid/base.
Step 1. 
References: Structures and mechanisms of glycosyl hydrolases (PMID:8535779); The three-dimensional structure of 6-phospho-beta-galactosidase from Lactococcus lactis. (PMID:8535789); Crystal structures and mechanism of 6-phospho-beta-galactosidase from Lactococcus lactis. (PMID:9223646); Structural insights into the substrate specificity of a 6-phospho-β-glucosidase BglA-2 from Streptococcus pneumoniae TIGR4. (PMID:23580646)
